MNXR173671: R09258

Reaction: 8 malonyl-CoA + ACP = 8 CO2 + 3,5,7,9,11,13,15-Heptaoxo-hexadecanoyl-[acp] + 8 CoA
Not balanced or not checked.
Compounds:
- malonyl-CoA (MNXM1106093; chebi:57384), C24H33N7O19P3S, charge -5, SMILES CC(C)(COP(=O)([O-])OP(=O)([O-])OC[C@H]1O[C@@H](N2C=NC3=C2N=CN=C3N)[C@H](O)[C@@H]1OP(=O)([O-])[O-])[C@@H](O)C(=O)NCCC(=O)NCCSC(=O)CC(=O)[O-]
- ACP (MNXM740696; seedM:cpd11493)
- CO2 (MNXM13; chebi:16526), CO2, charge 0, SMILES O=C=O
- 3,5,7,9,11,13,15-Heptaoxo-hexadecanoyl-[acp] (MNXM26921; chebi:31101), C16H17O8S*, charge 0, SMILES [*]SC(=O)CC(=O)CC(=O)CC(=O)CC(=O)CC(=O)CC(=O)CC(C)=O
- CoA (MNXM727276; chebi:57287), C21H32N7O16P3S, charge -4, SMILES CC(C)(COP(=O)([O-])OP(=O)([O-])OC[C@H]1O[C@@H](N2C=NC3=C2N=CN=C3N)[C@H](O)[C@@H]1OP(=O)([O-])[O-])[C@@H](O)C(=O)NCCC(=O)NCCS
EC numbers: 2.3.1.-

The same reaction in each source database:
- ModelSEED rxn16118 (R09258): 8 H+ + 8 Malonyl-CoA + ACP = 8 CoA + 8 CO2 + 3,5,7,9,11,13,15-Heptaoxo-hexadecanoyl-[acp]
